Glycine biosynthesis in Chromobacterium violaceum (strain ATCC 12472 / DSM 30191 / JCM 1249 / CCUG 213 / NBRC 12614 / NCIMB 9131 / NCTC 9757 / MK)

Class: Amino-acid biosynthesis

Sub-pathway: glycine from L-serine
Step 1 of 1: Serine hydroxymethyltransferase, gene glyA (CV_1286), UniProt Q7NYI8, EC 2.1.2.1
  (6R)-5,10-methylene-5,6,7,8-tetrahydrofolate + glycine + H2O = (6S)-5,6,7,8-tetrahydrofolate + L-serine [RHEA:15481]
  Cofactors: pyridoxal 5'-phosphate
  Location: Cytoplasm
  Function: Catalyzes the reversible interconversion of serine and glycine with tetrahydrofolate (THF) serving as the one-carbon carrier. This reaction serves as the major source of one-carbon groups required for the biosynthesis of purines, thymidylate, methionine, and other important biomolecules. Also exhibits THF-independent aldolase activity toward beta-hydroxyamino acids, producing glycine and aldehydes, via a retro-aldol mechanism.
  Evidence for the pathway: by sequence model
